Kinetic measurements of one enzymatic reaction
Rattus norvegicus: mannan-binding lectin-associated serine protease-2 (EC 3.4.21.104), Masp2 (Q9JJS8). Source: Two mechanisms for mannose-binding protein modulation of the activity of its associated serine proteases (PMID 15060079).
  - forward direction; tissue liver; concentration(Enzyme) 3.2e-09 M, Km(N-Carbobenzoxy-L-lysine-p-nitrophenyl ester) 0.00031 ± 4e-05 M, kcat 131 ± 3 s^-1, concentration(N-Carbobenzoxy-L-lysine-p-nitrophenyl ester) 2e-05 to 0.0008 M

Reaction: H2O + N-Carbobenzoxy-L-lysine-p-nitrophenyl ester <-> p-Nitrophenol + N-Carbobenzoxy-L-lysine (SABIO-RK)